Reaction: D-sorbitol 6-phosphate + NADP(+) = aldehydo-D-glucose 6-phosphate + H(+) + NADPH
Mass and charge balanced.
Compounds:
- D-sorbitol 6-phosphate (MNXM1104463; chebi:60084), C6H13O9P, charge -2, SMILES O=P([O-])([O-])OC[C@@H](O)[C@@H](O)[C@H](O)[C@@H](O)CO
- NADP(+) (MNXM5; chebi:58349), C21H25N7O17P3, charge -3, SMILES NC(=O)C1=CC=C[N+]([C@@H]2O[C@H](COP(=O)([O-])OP(=O)([O-])OC[C@H]3O[C@@H](N4C=NC5=C4N=CN=C5N)[C@H](OP(=O)([O-])[O-])[C@@H]3O)[C@@H](O)[C@H]2O)=C1
- aldehydo-D-glucose 6-phosphate (MNXM1364110; chebi:57584), C6H11O9P, charge -2, SMILES O=C[C@H](O)[C@@H](O)[C@H](O)[C@H](O)COP(=O)([O-])[O-]
- H(+) (MNXM1; mnx:PROTON), H, charge 1, SMILES [H+]
- NADPH (MNXM738702; chebi:57783), C21H26N7O17P3, charge -4, SMILES NC(=O)C1=CN([C@@H]2O[C@H](COP(=O)([O-])OP(=O)([O-])OC[C@H]3O[C@@H](N4C=NC5=C4N=CN=C5N)[C@H](OP(=O)([O-])[O-])[C@@H]3O)[C@@H](O)[C@H]2O)C=CC1

The same reaction in each source database:
- Rhea: D-sorbitol 6-phosphate + NADP(+) = aldehydo-D-glucose 6-phosphate + NADPH + H(+)

Names: aldose-6-phosphate reductase (NADPH)
EC numbers: 1.1.1.200 (aldose-6-phosphate reductase (NADPH))
Source identifiers: Rhea 20037
MetaNetX MNXR166065
